Reaction: CMP (MNXM1103302) + IDP (MNXM1104559) + H(+) (MNXM1) = ITP (MNXM1103428) + cytidine (MNXM1363925)
Mass and charge balanced.
Compounds:
- CMP (MNXM1103302; chebi:60377), C9H12N3O8P, charge -2, SMILES NC1=NC(=O)N([C@@H]2O[C@H](COP(=O)([O-])[O-])[C@@H](O)[C@H]2O)C=C1
- IDP (MNXM1104559; chebi:58280), C10H11N4O11P2, charge -3, SMILES O=C1NC=NC2=C1N=CN2[C@@H]1O[C@H](COP(=O)([O-])OP(=O)([O-])[O-])[C@@H](O)[C@H]1O
- H(+) (MNXM1; mnx:PROTON), H, charge 1, SMILES [H+]
- ITP (MNXM1103428; chebi:61402), C10H11N4O14P3, charge -4, SMILES O=C1NC=NC2=C1N=CN2[C@@H]1O[C@H](COP(=O)([O-])OP(=O)([O-])OP(=O)([O-])[O-])[C@@H](O)[C@H]1O
- cytidine (MNXM1363925; chebi:17562), C9H13N3O5, charge 0, SMILES NC1=NC(=O)N([C@@H]2O[C@H](CO)[C@@H](O)[C@H]2O)C=C1

The same reaction in each source database:
- BiGG: CMP C9H12N3O8P + H+ + IDP C10H11N4O11P2 = Cytidine + ITP C10H11N4O14P3
- BiGG: CMP C9H12N3O8P + IDP C10H11N4O11P2 = Cytidine + ITP C10H11N4O14P3
- ModelSEED: ITP + Cytidine = CMP + H+ + IDP
- VMH: Cytidine + ITP(3-) => h + CMP + IDP(3-)

Names: ITP:cytidine 5'-phosphotransferase; ITP cytidine 5'-phosphotransferase; R00962; cytidine kinase (ITP); uridine/cytidine kinase
EC numbers: 2.7.1.48 (uridine/cytidine kinase)
Source identifiers: BiGG ITCY, BiGG UUPP, ModelSEED rxn00707, VMH CYTDK3
MetaNetX MNXR189682
